# hsa-miR-6747-3p

Organism: Homo sapiens
Source: miRTarBase
Content: experimentally tested microRNA to target interactions; genes are those of the organism named

Weak evidence from HITS-CLIP, PMID 19536157 (36):
- KIF1C (kinesin family member 1C)
- TMEM151A (transmembrane protein 151A)
- FPR1 (formyl peptide receptor 1)
- WDR33 (WD repeat domain 33)
- SRF (serum response factor)
- NLRP10 (NLR family pyrin domain containing 10)
- KBTBD11 (kelch repeat and BTB domain containing 11)
- HLCS (holocarboxylase synthetase)
- FAXC (failed axon connections homolog, metaxin like GST domain containing)
- OPA3 (outer mitochondrial membrane lipid metabolism regulator OPA3)
- ITPR2 (inositol 1,4,5-trisphosphate receptor type 2)
- TFRC (transferrin receptor)
- ZFP30 (ZFP30 zinc finger protein)
- MFSD6 (major facilitator superfamily domain containing 6)
- TBL3 (transducin beta like 3)
- DERL2 (derlin 2)
- RNF150 (ring finger protein 150)
- C1D (C1D nuclear receptor corepressor)
- FTCD (formimidoyltransferase cyclodeaminase)
- NUP85 (nucleoporin 85)
- PDLIM5 (PDZ and LIM domain 5)
- PIAS2 (protein inhibitor of activated STAT 2)
- MEF2D (myocyte enhancer factor 2D)
- VANGL2 (VANGL planar cell polarity protein 2)
- RAB21 (RAB21, member RAS oncogene family)
- ABCD2 (ATP binding cassette subfamily D member 2)
- BKGD (beta-keto-L-gulonate decarboxylase)
- F2RL1 (F2R like trypsin receptor 1)
- CABP4 (calcium binding protein 4)
- MTRF1L (mitochondrial translation release factor 1 like)
- PAQR7 (progestin and adipoQ receptor family member 7)
- MBOAT2 (membrane bound glycerophospholipid O-acyltransferase 2)
- POLR2E (RNA polymerase II, I and III subunit E)
- PLEKHM2 (pleckstrin homology and RUN domain containing M2)
- ALDH1L2 (aldehyde dehydrogenase 1 family member L2)
- PTPRT (protein tyrosine phosphatase receptor type T)

Weak evidence from HITS-CLIP, PMID 21572407 (4):
- C1RL (complement C1r subcomponent like)
- CCS (copper chaperone for superoxide dismutase)
- ESYT2 (extended synaptotagmin 2)
- IGF2BP1 (insulin like growth factor 2 mRNA binding protein 1)

Weak evidence from HITS-CLIP, PMID 23313552 (38):
- ANKS4B (ankyrin repeat and sterile alpha motif domain containing 4B)
- APOL1 (apolipoprotein L1)
- C15orf40 (chromosome 15 open reading frame 40)
- CLPX (caseinolytic mitochondrial matrix peptidase chaperone subunit X)
- CNDP1 (carnosine dipeptidase 1)
- COX19 (cytochrome c oxidase assembly factor COX19)
- CREM (cAMP responsive element modulator)
- DNAJB4 (DnaJ heat shock protein family (Hsp40) member B4)
- DNAL1 (dynein axonemal light chain 1)
- FAM151B (family with sequence similarity 151 member B)
- FAM153B (family with sequence similarity 153 member B)
- FANCM (FA complementation group M)
- FEM1A (fem-1 homolog A)
- GPN2 (GPN-loop GTPase 2)
- GPRIN3 (GPRIN family member 3)
- HPSE (heparanase)
- ISG20L2 (interferon stimulated exonuclease gene 20 like 2)
- LGSN (lengsin, lens protein with glutamine synthetase domain)
- LRRC3C (leucine rich repeat containing 3C)
- MYPN (myopalladin)
- NUP155 (nucleoporin 155)
- PARD3 (par-3 family cell polarity regulator)
- PDHB (pyruvate dehydrogenase E1 subunit beta)
- PGM2L1 (phosphoglucomutase 2 like 1)
- PRIM1 (DNA primase subunit 1)
- PTCHD3 (patched domain containing 3 (gene/pseudogene))
- SAMD8 (sterile alpha motif domain containing 8)
- SCN2B (sodium voltage-gated channel beta subunit 2)
- SNIP1 (Smad nuclear interacting protein 1)
- TLR7 (toll like receptor 7)
- TNIP3 (TNFAIP3 interacting protein 3)
- UBE2B (ubiquitin conjugating enzyme E2 B)
- VPS53 (VPS53 subunit of GARP complex)
- WFDC6 (WAP four-disulfide core domain 6)
- ZNF174 (zinc finger protein 174)
- ZNF707 (zinc finger protein 707)
- ZNF865 (zinc finger protein 865)
- ZYG11A (zyg-11 family member A, cell cycle regulator)

Weak evidence from HITS-CLIP, PMID 23824327 (299):
ABL2, ACAD8, ACBD7, ACO1, ADAT1, ADO, AGMO, AKIRIN1, ALDH5A1, ALDOA, ANGEL1, ANGPTL7, ANO7, AP1S3, AP3M1, APTX, ARHGAP26, ARHGEF39, ARK2C, ARL10, ARSL, AS3MT, ASB16, ASB8, ATCAY,
BACE2, BRMS1L, C1orf220, C20orf144, C3orf62, CAPZA2, CARHSP1, CAV2, CCBE1, CDT1, CDX2, CEACAM5, CEP135, CEP43, CEP76, CERS4, CHST6, COMMD2, CORO2A, CRCP, CSNK1E, CWF19L1, CYCS, DCP1A, DCTN5,
DCUN1D2, DDX51, DENND5B, DHODH, DHTKD1, DNAAF10, DNMT3A, DPP9, DSN1, DSTYK, DUXA, E2F2, ELOC, EMC7, EMP2, F2, FAM227A, FAM241A, FBXO47, FIG4, FKBP14, FKTN, FOXO3, FRMD8, GALNT6,
GATAD1, GATC, GBP4, GGPS1, GINS2, GJD3, GK5, GNB5, GNL3L, GOLGA2, GRK3, GRK4, GRM6, GSR, GTF2H2, GTF2H2C, GTF2H5, GXYLT2, H2BC11, HINFP, HIP1, HM13, HMGB1, HS3ST1, HSPE1-MOB4,
ICA1L, IFT38, IKZF3, IMP4, INO80, IVD, JPH2, KARS1, KCNH6, KCNMB1, KDELR1, KDSR, KLHL27, KPNA6, KREMEN1, LACTB, LATS1, LAX1, LCTL, LEAP2, LETM2, LINC02908, LRG1, LRIF1, LRP10,
LRRC58, LSAMP, MACC1, MARCHF7, MCL1, MCM8, MED28, MIGA1, MIPOL1, MMAB, MOB4, MPLKIP, MPPE1, MRE11, MRM3, MRPL17, MRPS10, MTCL3, MYLK3, MYOZ3, NAGK, NEK9, NFAM1, NFATC2IP, NME6,
NMNAT1, NOL10, NPR1, NQO2, NSMCE2, NT5C2, NUDT3, NWD1, OCIAD2, OGFOD1, OGFOD3, PAIP2B, PARD6G, PCCB, PCLAF, PDCD4, PDE12, PDE4C, PEX26, PGBD4, PHLDA3, PIGO, PITPNM3, PIWIL1, PLEKHM3,
PLEKHO1, PLPP3, PNPLA3, POC1A, POLQ, PPIE, PPP1R3B, PRKCA, PRKX, PRPF38A, PSMB5, PURB, PXMP4, QTMAN, RAB19, RAB40B, RABAC1, RAD51, RASSF6, RBM3, RBM43, RDH13, RGS17, RILPL1, RNF11,
RNF157, RNF19B, RNF216, RPL14, RPL37, RPL7L1, RPS6, RRP36, RRP7A, RSL1D1, RTTN, SAR1A, SEC23IP, SEC24D, SENP8, SEPTIN14, SF3B1, SGTB, SHROOM4, SIGLEC9, SIK2, SIRAL2, SLC1A5, SLC25A33, SLC25A37,
SLC25A45, SLC30A5, SLC31A1, SLC33A1, SLC35A3, SLC38A9, SLC43A2, SLC4A4, SLC7A11, SLC7A14, SLFN13, SMCR8, SMIM14, SORD, SP1, SP110, SPIC, SPIRE2, SPTY2D1, SSR1, STOML1, STRIP2, SYAP1, TACR2, TAOK1,
TAS2R5, TCEANC2, TGIF2, TGOLN2, THAP1, TIMM29, TLCD2, TMCO1, TMEM106B, TMEM231, TMEM233, TMEM78, TONSL, TOP3A, TRIM65, TRIM72, TTLL12, TTR, UBN2, VEZT, VTA1, WDR12, WDR31, WNT2B, WNT7B,
XIAP, ZDHHC15, ZMYM1, ZNF106, ZNF283, ZNF329, ZNF347, ZNF439, ZNF487, ZNF551, ZNF554, ZNF566, ZNF573, ZNF584, ZNF667, ZNF677, ZNF682, ZNF70, ZNF716, ZNF747, ZNF786, ZNF844, ZNF860, ZNF91

Weak evidence from HITS-CLIP, PMID 24906430 (6):
- GMPR (guanosine monophosphate reductase)
- SYK (spleen associated tyrosine kinase)
- MCTS1 (MCTS1 re-initiation and release factor)
- RNF149 (ring finger protein 149)
- TMOD3 (tropomodulin 3)
- DARS2 (aspartyl-tRNA synthetase 2, mitochondrial)

Weak evidence from HITS-CLIP, PMID 27418678 (3):
- CACNA1A (calcium voltage-gated channel subunit alpha1 A)
- FDFT1 (farnesyl-diphosphate farnesyltransferase 1)
- GJA9 (gap junction protein alpha 9)

Weak evidence from HITS-CLIP, PMID 28735896 (1):
ECE1

Weak evidence from PAR-CLIP, PMID 20371350 (7):
- MKI67 (marker of proliferation Ki-67)
- WBP11 (WW domain binding protein 11)
- MRPL19 (mitochondrial ribosomal protein L19)
- TPM4 (tropomyosin 4)
- ZWINT (ZW10 interacting kinetochore protein)
- TTC33 (tetratricopeptide repeat domain 33)
- QKI (QKI, KH domain containing RNA binding)

Weak evidence from PAR-CLIP, PMID 21572407 (4):
DEPDC1, RXRA, SSH2, WDR26

Weak evidence from PAR-CLIP, PMID 22012620 (5):
BCL2L1, C6orf47, EFNA5, IL17REL, RNASEH1

Weak evidence from PAR-CLIP, PMID 23446348 (2):
- IL6R (interleukin 6 receptor)
- RPS4X (ribosomal protein S4 X-linked)

Weak evidence from PAR-CLIP, PMID 23592263 (9):
CES2, G3BP1, KCTD20, SLC26A2, TM4SF5, UQCR11, YY1, ZNF556, ZNF689

Weak evidence from PAR-CLIP, PMID 23708386 (1):
- CHST12 (carbohydrate sulfotransferase 12)

Weak evidence from PAR-CLIP, PMID 24398324 (1):
CAPZA1

Weak evidence from PAR-CLIP, PMID 26701625 (8):
CDK16, HMGA1, PBX1, RGP1, SH2D5, SLC16A3, TPI1, ZSWIM4

Weak evidence from PAR-CLIP, PMID 27292025 (77):
ABCG8 ADD1 AGO4 AGTPBP1 ANKRD62 AOPEP ARFGEF3 BAIAP2L1 BMPR1A C11orf98 CDC14B CENPI CENPM CFAP68 CKS1B CLDN16 CLNK CLPB CNNM1 DNASE2 ECHDC3 EID2B ERCC6L2 ETFDH FCAR
GJC1 GMEB1 GPN1 GTF3C6 IFT22 IL17RD ITGA2 KIAA0408 KIF3A KLHL36 KNSTRN LINC01560 LMAN2L MARVELD3 MED29 METTL2B MINDY1 MRNIP MSRB2 NCOA7 NUP42 PALM2AKAP2 PCNX2 PROSER2 RABGAP1L
RABL3 RFC2 SAMHD1 SEC22A SGO1 SLC25A15 SLC28A2 SPIB SPNS3 SPPL2A STPG1 TBC1D24 THAP6 TIGAR TIGD2 TIPE1 TLR10 TMEM154 TOR1AIP1 TPMT TTC9C TXK UGGT2 WIPF2 ZBTB3
ZFP14 ZNF623
